MNXR147898: 17alpha,21-dihydroxy-5beta-pregnane-3,11,20-trione:NADP+ delta4-oxidoreductase

Reaction: 4,5beta-dihydrocortisone (MNXM1108060) + NADP(+) (MNXM5) = H(+) (MNXM1) + cortisone (MNXM731048) + NADPH (MNXM738702)
Mass and charge balanced.
EC numbers: 1.3.1.3 (Delta(4)-3-oxosteroid 5beta-reductase)

The same reaction in each source database:
- KEGG R02893 (17alpha,21-dihydroxy-5beta-pregnane-3,11,20-trione:NADP+ delta4-oxidoreductase): 17alpha,21-Dihydroxy-5beta-pregnane-3,11,20-trione + NADP+ <=> Cortisone + NADPH + H+
- MetaCyc CORTISONE-BETA-REDUCTASE-RXN: 4,5beta-dihydrocortisone + NADP+ <= cortisone + NADPH + H+
- Rhea 14037: 4,5beta-dihydrocortisone + NADP(+) = cortisone + NADPH + H(+)
- SABIO-RK 2753: NADP+ + 17alpha,21-Dihydroxy-5beta-pregnane-3,11,20-trione = H+ + NADPH + Cortisone
- ModelSEED rxn02070 (17alpha,21-dihydroxy-5beta-pregnane-3,11,20-trione:NADP+ delta4-oxidoreductase; 17alpha,21-dihydroxy-5beta-pregnane-3,11,20-trione:NADP+; 3-oxo-5beta-steroid:NADP+ delta4-oxidoreductase; 3-oxo-delta4-steroid 5beta-reductase; 4,5beta-dihydrocortisone:NADP+ delta4-oxidoreductase; 5beta-cholestan-3-one:NADP+ 4,5-oxidoreductase; 5beta-reductase; R02893; androstenedione 5beta-reductase; cholestenone 5beta-reductase; cortisone 5beta-reductase; cortisone beta-reductase; cortisone delta4-5beta-reductase; delta4-3-ketosteroid 5beta-reductase; delta4-3-oxosteroid 5beta-reductase; delta4-5beta-reductase; delta4-hydrogenase; steroid 5beta-reductase; testosterone 5beta-reductase): NADP + 4,5beta-Dihydrocortisone = NADPH + H+ + Cortisone
